Pathway: 2-oxosuberate biosynthesis
Organism: Methanothermobacter thermautotrophicus (strain ATCC 29096 / DSM 1053 / JCM 10044 / NBRC 100330 / Delta H) (Methanobacterium thermoautotrophicum)

Class: Organic acid metabolism

Member: Homocitrate synthase AksA, gene aksA (MTH_1630), UniProt O27667, EC 2.3.3.14, 2.3.3.-
  acetyl-CoA + 2-oxoglutarate + H2O => (2R)-homocitrate + CoA + H(+) [RHEA:12929]
  2-oxoadipate + acetyl-CoA + H2O => (R)-dihomocitrate + CoA + H(+) [RHEA:44924]
  2-oxoheptanedioate + acetyl-CoA + H2O => (R)-trihomocitrate + CoA + H(+) [RHEA:44928]
  Evidence for the pathway: by similarity
Member: Probable methanogen homoaconitase large subunit, gene hacA (MTH_1631), UniProt O27668, EC 4.2.1.114
  (2R)-homocitrate => (2R,3S)-homoisocitrate [RHEA:32303]
  (2R)-homocitrate => cis-homoaconitate + H2O [RHEA:26101]
  cis-homoaconitate + H2O => (2R,3S)-homoisocitrate [RHEA:15485]
  cis-(homo)2aconitate + H2O => (2R,3S)-iso(homo)2citrate [RHEA:68416]
  cis-(homo)3aconitate + H2O => (2R,3S)-iso(homo)3citrate [RHEA:68420]
  Function: Component of a hydro-lyase with broad substrate specificity for cis-unsaturated tricarboxylic acids. Catalyzes both the reversible dehydration of (R)-homocitrate ((R)-2-hydroxybutane-1,2,4-tricarboxylate) to produce cis-homoaconitate ((Z)-but-1-ene-1,2,4-tricarboxylate), and its hydration to homoisocitrate ((1R,2S)-1-hydroxybutane-1,2,4-tricarboxylate). Is also able to hydrate the analogous longer chain substrates cis-homo(2)-aconitate, cis-homo(3)-aconitate. These reactions are part of the biosynthesis pathway of coenzyme B.
  Evidence for the pathway: by similarity
Member: Methanogen homoaconitase small subunit, gene hacB (MTH_829), UniProt O26917, EC 4.2.1.114
  (2R)-homocitrate => (2R,3S)-homoisocitrate [RHEA:32303]
  (2R)-homocitrate => cis-homoaconitate + H2O [RHEA:26101]
  cis-homoaconitate + H2O => (2R,3S)-homoisocitrate [RHEA:15485]
  cis-(homo)2aconitate + H2O => (2R,3S)-iso(homo)2citrate [RHEA:68416]
  cis-(homo)3aconitate + H2O => (2R,3S)-iso(homo)3citrate [RHEA:68420]
  Function: Component of a hydro-lyase with broad substrate specificity for cis-unsaturated tricarboxylic acids. Catalyzes both the reversible dehydration of (R)-homocitrate ((R)-2-hydroxybutane-1,2,4-tricarboxylate) to produce cis-homoaconitate ((Z)-but-1-ene-1,2,4-tricarboxylate), and its hydration to homoisocitrate ((1R,2S)-1-hydroxybutane-1,2,4-tricarboxylate). Is also able to hydrate the analogous longer chain substrates cis-homo(2)-aconitate, cis-homo(3)-aconitate. These reactions are part of the biosynthesis pathway of coenzyme B.
  Evidence for the pathway: by similarity
